CD36
Type: protein
Organism: Homo sapiens
Identifier: P16671
Protein name: Platelet glycoprotein 4

Targets:
- CD36 down-regulates Angiogenesis (phenotype) (indirect). PMID 17326328
- CD36 up-regulates the quantity of Fatty acid (stimulus) by relocalization. PMID 28457600